Relations of Homo sapiens SLC17A8 in Comparative Toxicogenomics Database, through Pathway Commons

SLC17A8 is affected by Resveratrol [PMID 23557933]; aflatoxin B1 [PMID 22100608]; benzo[a]pyrene [PMID 27901495]; bisphenol A [PMID 31601247]; fulvestrant [PMID 31601247]; lead(0) [PMID 28903495]; paracetamol [PMID 26690555]; sodium arsenite [PMID 34032870, 37682722]; valproic acid [PMID 23179753, 27188386]; zidovudine [PMID 24292225].